Pathway: UMP biosynthesis via salvage pathway
Organism: Streptococcus gordonii (strain Challis / ATCC 35105 / BCRC 15272 / CH1 / DL1 / V288)

Class: Pyrimidine metabolism

Sub-pathway: UMP from uracil
Step 1 of 1: Uracil phosphoribosyltransferase, gene upp (SGO_1633), UniProt A8AYQ0, EC 2.4.2.9
  UMP + diphosphate = 5-phospho-alpha-D-ribose 1-diphosphate + uracil [RHEA:13017]
  Cofactors: Mg(2+)
  Regulation: Allosterically activated by GTP.
  Evidence for the pathway: by sequence model

Sub-pathway: UMP from uridine
Step 1 of 1: Uridine kinase, gene udk (SGO_0951), UniProt A8AWT2, EC 2.7.1.48
  uridine + ATP = UMP + ADP + H(+) [RHEA:16825]
  cytidine + ATP = CMP + ADP + H(+) [RHEA:24674]
  Location: Cytoplasm
  Evidence for the pathway: by sequence model
